Relations between molecules in a Homo sapiens pathway from HumanCyc.
Pathway Commons derived these pairs by rule from the database's reactions. Any PMIDs belong to those reactions, and may not test the pair.

Each of kynurenic acid, iron(2+), iron(3+), zinc(2+), quinolinate(2-), picolinate, cadmium(2+), cobalt(2+), chromium(3+) affects ACMSD [PMID 12140278, 17288562].
ACMSD catalyses a step that precedes the step catalysed by ALDH8A1 [PMID 12140278, 17288562, 29703752].
Each of coenzyme A(4-), 2-oxoadipate(2-) is consumed under control of DHTKD1 [PMID 2188967, 9727038, 11752427, 15946682, 23141293].
2-aminomuconate 6-semialdehyde(1-) is consumed under control of ALDH8A1 [PMID 29703752].
cis,cis-2-amino-3-(3-oxoprop-1-enyl)but-2-enedioate is consumed under control of ACMSD [PMID 12140278, 17288562].
coenzyme A(4-) is used to produce glutaryl-CoA(5-) [PMID 2188967, 9620315, 9727038, 11752427, 15946682, 16602100].
2-aminomuconate 6-semialdehyde(1-) is used to produce (2Z,4E)-2-ammoniomuconate(1-).
2-oxoadipate(2-) is used to produce glutaryl-CoA(5-) [PMID 2188967, 9727038, 11752427, 15946682].
(3E)-2-oxohex-3-enedioate is used to produce 2-oxoadipate(2-).
(2Z,4E)-2-ammoniomuconate(1-) is used to produce (3E)-2-oxohex-3-enedioate, ammonium.
cis,cis-2-amino-3-(3-oxoprop-1-enyl)but-2-enedioate is used to produce 2-aminomuconate 6-semialdehyde(1-) [PMID 12140278].
ACMSD controls production of 2-aminomuconate 6-semialdehyde(1-) [PMID 12140278, 17288562].
ALDH8A1 controls production of (2Z,4E)-2-ammoniomuconate(1-) [PMID 29703752].
DHTKD1 controls production of glutaryl-CoA(5-) [PMID 2188967, 9727038, 11752427, 15946682, 23141293].
coenzyme A(4-) reacts with 2-oxoadipate(2-) [PMID 2188967, 9727038, 11752427, 15946682].

Genes (3): ACMSD, ALDH8A1, DHTKD1
Small molecules (17): (2Z,4E)-2-ammoniomuconate(1-); (3E)-2-oxohex-3-enedioate; 2-aminomuconate 6-semialdehyde(1-); 2-oxoadipate(2-); ammonium; cadmium(2+); chromium(3+); cis,cis-2-amino-3-(3-oxoprop-1-enyl)but-2-enedioate; cobalt(2+); coenzyme A(4-); glutaryl-CoA(5-); iron(2+); iron(3+); kynurenic acid; picolinate; quinolinate(2-); zinc(2+)

Pathway: 2-amino-3-carboxymuconate semialdehyde degradation to glutaryl-CoA